Regulon: BSU_misc_RNA_81 regulon
Species: Bacillus subtilis subsp. subtilis str. 168
Database: Abasy Atlas
Regulator gene: miscRNA

Repressed targets (1):
- txpA (BSU26050), toxic peptide of toxin-antitoxin system; skin element: weak evidence
